# Sulfametrole (INN)
KEGG drug D08541
Also called: Lidaprim (TN)

Properties:
Formula: C9H10N4O3S2
Exact mass: 286.0194
Mol weight: 286.34

Efficacy:
Antibacterial

Comment:
Sulfonamide derivative

Cross-references:
CAS: 32909-92-5
PubChem: 96025226
LigandBox: D08541
NIKKAJI: J20.109J
